nr2f2 (ZFIN:ZDB-GENE-990415-252)
Organism: Danio rerio
Type: Gene Ontology causal activity model

Annotated activities:
- nr2f2 acts causally upstream of or within cardiac muscle cell development [PMID 30721228]
- nr2f2 acts causally upstream of or within lymphatic endothelial cell fate commitment [PMID 21641336]
- nr2f2 acts causally upstream of or within venous blood vessel development [PMID 25564648]
- nr2f2 acts causally upstream of or within lymphangiogenesis [PMID 21641336]